Organism: Vibrio cholerae serotype O1 (strain M66-2)

Sub-pathway: D-glyceraldehyde 3-phosphate and acetaldehyde from 2-deoxy-alpha-D-ribose 1-phosphate
Step 1 of 2: Phosphopentomutase, gene deoB (VCM66_2271), UniProt C3LQC0, EC 5.4.2.7
  2-deoxy-alpha-D-ribose 1-phosphate = 2-deoxy-D-ribose 5-phosphate [RHEA:27658]
  alpha-D-ribose 1-phosphate = D-ribose 5-phosphate [RHEA:18793]
  Cofactors: Mn(2+)
  Location: Cytoplasm
  Evidence for the pathway: by sequence model
Step 2 of 2: Deoxyribose-phosphate aldolase, gene deoC (VCM66_2273), UniProt C3LQC2, EC 4.1.2.4
  2-deoxy-D-ribose 5-phosphate = D-glyceraldehyde 3-phosphate + acetaldehyde [RHEA:12821]
  Location: Cytoplasm
  Evidence for the pathway: by sequence model

Pathway: 2-deoxy-D-ribose 1-phosphate degradation (carbohydrate degradation) in Vibrio cholerae serotype O1 (strain M66-2).
